Organism: Homo sapiens
Category: Metabolite Pathway / Drug Action

Summary:
Dexbrompheniramine is an ethanolamine class H1 antihistamine used to treat insomnia and allergy symptoms such as hay fever and hives. It is also used with pyridoxine in the treatment of nausea and vomiting in pregnancy. H1-antihistamines interfere with the agonist action of histamine at the H1 receptor and are administered to attenuate inflammatory process in order to treat conditions such as allergic rhinitis, allergic conjunctivitis, and urticaria. H1-antihistamines act on H1 receptors in T-cells to inhibit the immune response, in blood vessels to constrict dilated blood vessels, and in smooth muscles of lungs and intestines to relax those muscles. Allergies causes blood vessel dilation which causes swelling (edema) and fluid leakage. Dexbrompheniramine also inhibits the H1 histamine receptor on bronchiole smooth muscle myocytes. This normally activates the Gq signalling cascade which activates phospholipase C which catalyzes the production of Inositol 1,4,5-trisphosphate (IP3) and Diacylglycerol (DAG). Because of the inhibition, IP3 doesn't activate the release of calcium from the sarcoplasmic reticulum, and DAG doesn't activate the release of calcium into the cytosol of the endothelial cell. This causes a low concentration of calcium in the cytosol, and it, therefore, cannot bind to calmodulin.Calcium bound calmodulin is required for the activation of myosin light chain kinase. This prevents the phosphorylation of myosin light chain 3, causing an accumulation of myosin light chain 3. This causes muscle relaxation, opening up the bronchioles in the lungs, making breathing easier.

Proteins:
Protein kinase C alpha type (PRKCA, P17252); Myosin light chain kinase, smooth muscle (MYLK, Q15746); Histamine H1 receptor (HRH1, P35367); Voltage-dependent P/Q-type calcium channel subunit alpha-1A (CACNA1A, O00555); Voltage-dependent L-type calcium channel subunit beta-1 (CACNB1, Q02641); Voltage-dependent calcium channel subunit alpha-2/delta-2 (CACNA2D2, Q9NY47); Inositol 1,4,5-trisphosphate receptor type 1 (ITPR1, Q14643); Myosin light chain 3 (MYL3, P08590); Calmodulin-1 (CALM1, P0DP23); Phospholipase; Calmodulin; Kinase

Genes in the diagram:
GNAQ, PLCB1, PPP1CB

Compounds and other labels in the diagram:
Calcium; Dexbrompheniramine; diacylglycerol; Histamine; Inhibition; Inositol 1,4,5-trisphosphate; Magnesium; Manganese; Phosphatidylinositol 4,5-bisphosphate; Protein

References:
PMID 29126136, PMID 17139284, PMID 17016423, PMID 6387510, PMID 6385987, PMID 7925473, PMID 12508121, PMID 3417683, PMID 3357795, PMID 2789520, PMID 11118617, PMID 10760467, PMID 9628581, PMID 10198165, PMID 8575746, PMID 9160829

Pathway: Dexbrompheniramine H1 Antihistamine Smooth Muscle Relaxation Action Pathway (SMP0174889)